MNXR194070: reaction in the MetaNetX namespace

Reaction: 2 oxidized [2Fe-2S]-[ferredoxin] (MNXM1089881) + ent-kaur-16-en-19-oate (MNXM728350) + H2O (WATER) = 2 reduced [2Fe-2S]-[ferredoxin] (MNXM1089882) + ent-kaur-16-en-19-al (MNXM1364076) + O2 (MNXM735438)
Not balanced or not checked.
Compounds:
- oxidized [2Fe-2S]-[ferredoxin] (MNXM1089881; rheaG:10000)
- ent-kaur-16-en-19-oate (MNXM728350; chebi:57297), C20H29O2, charge -1, SMILES C=C1C[C@@]23CC[C@H]4[C@@](C)(CCC[C@@]4(C)C(=O)[O-])[C@@H]2CC[C@@H]1C3
- H2O (WATER; mnx:WATER), H2O, charge 0, SMILES [H]O[H]
- reduced [2Fe-2S]-[ferredoxin] (MNXM1089882; rheaG:10001)
- ent-kaur-16-en-19-al (MNXM1364076; chebi:15418), C20H30O, charge 0, SMILES C=C1C[C@@]23CC[C@H]4[C@@](C)(CCC[C@@]4(C)C=O)[C@@H]2CC[C@@H]1C3
- O2 (MNXM735438; chebi:15379), O2, charge 0, SMILES O=O

The same reaction in each source database:
- Rhea 61544: ent-kaur-16-en-19-al + 2 reduced [2Fe-2S]-[ferredoxin] + O2 + H(+) = ent-kaur-16-en-19-oate + 2 oxidized [2Fe-2S]-[ferredoxin] + H2O
